Protoheme biosynthesis in Shigella sonnei (strain Ss046)

Class: Porphyrin-containing compound metabolism

Sub-pathway: protoheme from protoporphyrin-IX
Step 1 of 1: Ferrochelatase, gene hemH (SSON_0462), UniProt Q3Z4S4, EC 4.98.1.1
  heme b + 2 H(+) = protoporphyrin IX + Fe(2+) [RHEA:22584]
  Location: Cytoplasm
  Evidence for the pathway: by sequence model
